Receptor: Slc6a19
Organism: Mus musculus
Protein name: Sodium-dependent neutral amino acid transporter B(0)AT1

Ligands in cell-cell communication lists:
1. Ace2 (Angiotensin-converting enzyme 2): listed by OmniPath ligrecextra; PMID 34433803, 34189428, 36057605, 32132184, 33737693, 37684251
2. L-Glutamine: listed by MEBOCOST; metabolite transporter; PMID 26724577